Reaction: H2O + NADP+ + 3-Oxopropanoate <-> H+ + NADPH + Malonate (SABIO-RK)
Pathways: beta-Alanine metabolism
KEGG Reaction: R01607